MNXR120785: reaction in the MetaNetX namespace

Reaction: (S)-methylmalonyl-CoA (MNXM1107904) + (9Z)-hexadecenoyl-CoA (MNXM1364251) + H(+) (MNXM1) + NADPH (MNXM738702) = CO2 (MNXM13) + (2E,9Z)-2-methyloctadeca-2,9-dienoate (MNXM165968) + NADP(+) (MNXM5) + 2 CoA (MNXM727276)
Mass and charge balanced.
Compounds:
- (S)-methylmalonyl-CoA (MNXM1107904; chebi:57327), C25H35N7O19P3S, charge -5, SMILES C[C@@H](C(=O)[O-])C(=O)SCCNC(=O)CCNC(=O)[C@H](O)C(C)(C)COP(=O)([O-])OP(=O)([O-])OC[C@H]1O[C@@H](N2C=NC3=C2N=CN=C3N)[C@H](O)[C@@H]1OP(=O)([O-])[O-]
- (9Z)-hexadecenoyl-CoA (MNXM1364251; chebi:61540), C37H60N7O17P3S, charge -4, SMILES CCCCCC/C=C\CCCCCCCC(=O)SCCNC(=O)CCNC(=O)[C@H](O)C(C)(C)COP(=O)([O-])OP(=O)([O-])OC[C@H]1O[C@@H](N2C=NC3=C2N=CN=C3N)[C@H](O)[C@@H]1OP(=O)([O-])[O-]
- H(+) (MNXM1; mnx:PROTON), H, charge 1, SMILES [H+]
- NADPH (MNXM738702; chebi:57783), C21H26N7O17P3, charge -4, SMILES NC(=O)C1=CN([C@@H]2O[C@H](COP(=O)([O-])OP(=O)([O-])OC[C@H]3O[C@@H](N4C=NC5=C4N=CN=C5N)[C@H](OP(=O)([O-])[O-])[C@@H]3O)[C@@H](O)[C@H]2O)C=CC1
- CO2 (MNXM13; chebi:16526), CO2, charge 0, SMILES O=C=O
- (2E,9Z)-2-methyloctadeca-2,9-dienoate (MNXM165968; metacycM:CPD-18668), C19H33O2, charge -1, SMILES CCCCCCCC/C=C\CCCCC/C=C(\C)C(=O)[O-]
- NADP(+) (MNXM5; chebi:58349), C21H25N7O17P3, charge -3, SMILES NC(=O)C1=CC=C[N+]([C@@H]2O[C@H](COP(=O)([O-])OP(=O)([O-])OC[C@H]3O[C@@H](N4C=NC5=C4N=CN=C5N)[C@H](OP(=O)([O-])[O-])[C@@H]3O)[C@@H](O)[C@H]2O)=C1
- CoA (MNXM727276; chebi:57287), C21H32N7O16P3S, charge -4, SMILES CC(C)(COP(=O)([O-])OP(=O)([O-])OC[C@H]1O[C@@H](N2C=NC3=C2N=CN=C3N)[C@H](O)[C@@H]1OP(=O)([O-])[O-])[C@@H](O)C(=O)NCCC(=O)NCCS
EC numbers: 2.3.1.M8

The same reaction in each source database:
- MetaCyc RXN-17257: palmitoleoyl-CoA + (S)-methylmalonyl-CoA + NADPH + H+ => (2E,9Z)-2-methyloctadeca-2,9-dienoate + 2 coenzyme A + CO2 + NADP+
- ModelSEED rxn48188: NADPH + H+ + D-methylmalonyl-CoA + 16:1-delta9-CoA = NADP + 2 CoA + CO2 + 2-methyl-octadec-2,9-dienoate
